Receptor: CD6
Organism: Homo sapiens
Protein name: T-cell differentiation antigen CD6

Ligands in cell-cell communication lists:
1. ALCAM (CD166 antigen): listed by Baccin 2019 (via LIANA), CellChatDB (via LIANA), CellPhoneDB v5, ConnectomeDB2025, LIANA consensus, NicheNet v1, NicheNet v2, connectomeDB2020; ligand-receptor; plasma membrane ligand; PMID 23602662, 16352806
2. CD72 (B-cell differentiation antigen CD72): listed by ConnectomeDB2025; PMID 39026665
3. CDCP1 (CUB domain-containing protein 1): listed by ConnectomeDB2025; PMID 28760953, 39455095
4. HBEGF (Proheparin-binding EGF-like growth factor): listed by NicheNet v2
5. LGALS3 (Galectin-3): listed by NicheNet v1; predicted
6. SIGLEC8 (Sialic acid-binding Ig-like lectin 8): listed by NicheNet v2